EC 2.3.1.135: phosphatidylcholine--retinol O-acyltransferase

Reaction catalysed:
- all-trans-retinol--[retinol-binding protein] + a 1,2-diacyl-sn-glycero-3-phosphocholine = apo--[retinol-binding protein] + an all-trans-retinyl ester + a 2-acyl-sn-glycero-3-phosphocholine
Other names: lecithin retinol acyl transferase; lecithin-retinol acyltransferase; lecithin--retinol acyltransferase; retinyl ester synthase
Comments:
- A key enzyme in retinoid metabolism, catalyzing the transfer of an acyl group from the sn-1 position of phosphatidylcholine to retinol, forming retinyl esters which are then stored.
- Recognizes the substrate both in free form and when bound to cellular-retinol-binding-protein, but has higher affinity for the bound form.
- Can also esterify 11-cis-retinol.
Class: Transferases (EC 2.-.-.-) > Acyltransferases (EC 2.3.-.-) > Transferring groups other than amino-acyl groups (EC 2.3.1.-)
Rhea reactions: all-trans-retinol--[retinol-binding protein] + a 1,2-diacyl-sn-glycero-3-phosphocholine = apo--[retinol-binding protein] + an all-trans-retinyl ester + a 2-acyl-sn-glycero-3-phosphocholine (RHEA:17469)
Pathways recorded on its proteins:
- Cofactor metabolism; retinol metabolism (4)

Swiss-Prot proteins (4 in 4 organisms):
- Bos taurus (Bovine): LRAT (Q9BGL2)
- Homo sapiens (Human): LRAT (O95237)
- Mus musculus (Mouse): Lrat (Q9JI60)
- Rattus norvegicus (Rat): Lrat (Q9JI61)
